Organism: Homo sapiens
Location: Isoform 2:Cytoplasm
General function: Involved in transcription factor activity
Specific function: Required for normal Golgi structure and for protein transport from the endoplasmic reticulum (ER) through the Golgi apparatus to the cell surface
Domains: DASH_Hsk3 (PF08227)

Associated metabolites:
Guanosine triphosphate

References:
PMID 15489334, PMID 16710414, PMID 18669648, PMID 19413330, PMID 9129147, PMID 11056056, PMID 11739401

Protein: Golgin-45 (gene BLZF1, UniProt Q9H2G9, HMDBP08434, locus 1q24); also called Basic leucine zipper nuclear factor 1, JEM-1, p45 basic leucine-zipper nuclear factor